Reaction: H2O + Benzyloxycarbonyl-Gly-Ala-NH2 <-> L-Alaninamide + Benzyloxycarbonyl-Gly (SABIO-RK)
MetaNetX Reaction: MNXR132400

Bacillus thermoproteolyticus: thermolysin (EC 3.4.24.27), npr (P00800). Source: Thermolysin: kinetic study with oligopeptides (PMID 4993757).
  H2O + Benzyloxycarbonyl-Gly-Ala-NH2 => Benzyloxycarbonyl-Gly + L-Alaninamide; rate law Michaelis-Menten; pH 7, 40 °C; concentration(unknown compound) 0.0004 mg/ml, concentration(Benzyloxycarbonyl-Gly-Ala-NH2) 0.02 M, kcat/Km(Benzyloxycarbonyl-Gly-Ala-NH2) 74 M^-1 s^-1, Km(Benzyloxycarbonyl-Gly-Ala-NH2) 0.6 M, kcat 44.5 s^-1